An enzyme

Reaction
* ATP + streptomycin = diphosphate + 3''-adenylylstreptomycin

Reactions in KEGG
* ATP + Streptomycin <=> Diphosphate + 3''-Adenylylstreptomycin (R02226)

Substrates
* ATP; streptomycin

Products
* diphosphate; 3''-adenylylstreptomycin

The enzyme described above: streptomycin 3''-adenylyltransferase
EC 2.7.7.47
Class: Transferases > Transferring phosphorus-containing groups > Nucleotidyltransferases
Systematic name: ATP:streptomycin 3''-adenylyltransferase
Also called: streptomycin adenylate synthetase; streptomycin adenyltransferase; streptomycin adenylylase; streptomycin adenylyltransferase; streptomycin-spectinomycin adenylyltransferase; AAD (3''); aminoglycoside 3''-adenylyltransferase

Comment
* Also acts on spectinomycin.

Orthologs
* streptomycin 3"-adenylyltransferase (aadA, K00984)

History
* EC 2.7.7.47 created 1976

References
* Harwood JH and Smith DH. Resistance factor-mediated streptomycin resistance. J Bacteriol 97:1262-71 (1969) PMID:4887506
